OAS2: innate immunity interactions
Curated in InnateDB. Organism: Homo sapiens.

APP physically associates with OAS2 (physical association). protein array, PMID 21832049